BaeS (Signal transduction histidine-protein kinase BaeS, baeS, UniProt P30847)

Organism: Escherichia coli K-12
EC: 2.7.13.3

Function:
Signal transduction mechanisms. Member of the two-component regulatory system BaeS/BaeR. May activate BaeR by phosphorylation.

Reactions it takes part in:
BaeS + Adenosine triphosphate =>  BaeS-Phis250 + Adenosine diphosphate